# plasmolipin
KEGG ortholog K28047
Symbol: PLLP

Functional classification:
* KEGG Orthology (KO) > Brite Hierarchies > Protein families: genetic information processing > Membrane trafficking
* Membrane trafficking > Others > MARVEL domain-containing proteins

Genes in model organisms:
* Homo sapiens (human): PLLP
* Mus musculus (house mouse): Pllp
* Rattus norvegicus (rat): Pllp
* Danio rerio (zebrafish): pllp

Cross-references:
* GO: 0019911
* TC: 1.A.64.1

References:
* Cacho-Navas C et al. Plasmolipin regulates basolateral-to-apical transcytosis of ICAM-1 and leukocyte adhesion in polarized hepatic epithelial cells. Cell Mol Life Sci 79:61 (2022) doi:10.1007/s00018-021-04095-z
